MNXR110955: dimethylallyl-diphosphate:(6aS,11aS)-3,6a,9-trihydroxypterocarpan dimethylallyltransferase

Reaction: diphosphate (MNXM11) + (6aS,11aS)-4-dimethylallyl-3,6a,9-trihydroxypterocarpan (MNXM2162) = (6aS,11aS)-3,6a,9-trihydroxypterocarpan (MNXM1299) + dimethylallyl diphosphate (MNXM132)
Mass and charge balanced.
Compounds:
- diphosphate (MNXM11; chebi:33019), HO7P2, charge -3, SMILES [H]OP(=O)([O-])OP(=O)([O-])[O-]
- (6aS,11aS)-4-dimethylallyl-3,6a,9-trihydroxypterocarpan (MNXM2162; chebi:50036), C20H20O5, charge 0, SMILES CC(C)=CCC1=C2OC[C@@]3(O)C4=C(C=C(O)C=C4)O[C@H]3C2=CC=C1O
- (6aS,11aS)-3,6a,9-trihydroxypterocarpan (MNXM1299; chebi:15649), C15H12O5, charge 0, SMILES OC1=CC2=C(C=C1)[C@@H]1OC3=C(C=CC(O)=C3)[C@]1(O)CO2
- dimethylallyl diphosphate (MNXM132; chebi:57623), C5H9O7P2, charge -3, SMILES CC(C)=CCOP(=O)([O-])OP(=O)([O-])[O-]
EC numbers: 2.5.1.36 (trihydroxypterocarpan dimethylallyltransferase)

The same reaction in each source database:
- KEGG R07272 (dimethylallyl-diphosphate:(6aS,11aS)-3,6a,9-trihydroxypterocarpan dimethylallyltransferase): Dimethylallyl diphosphate + 3,6,9-Trihydroxypterocarpan <=> Diphosphate + 4-Glyceollidin
- MetaCyc RXN-4509: prenyl diphosphate + (-)-glycinol => diphosphate + (6alphaS,11alphaS)-3,6a,9-trihydroxy-4-prenylpterocarpan
- Rhea 23184: (6aS,11aS)-3,6a,9-trihydroxypterocarpan + dimethylallyl diphosphate = (6aS,11aS)-4-dimethylallyl-3,6a,9-trihydroxypterocarpan + diphosphate
- ModelSEED rxn05033 (dimethylallyl-diphosphate:(6aS,11aS)-3,6a,9-trihydroxypterocarpan dimethylallyltransferase; R07272; dimethylallyl-diphosphate:(6aS,11aS)-3,6a,9-trihydroxypterocarpan; dimethylallyl-diphosphate:(6aS,11aS)-3,6a,9-trihydroxypterocarpan dimethyltransferase; dimethylallylpyrophosphate:3,6a,9-trihydroxypterocarpan dimethylallyltransferase; dimethylallylpyrophosphate:trihydroxypterocarpan dimethylallyl transferase; glyceollin synthase; trihydroxypterocarpan dimethylallyltransferase): DMAPP + (-)-Glycinol = PPi + H+ + 4-Dimethylallylglycinol
- ModelSEED rxn23953 (glyceollin synthase; RXN-4509.d; dimethylallyl-diphosphate:(6aS,11aS)-3,6a,9-trihydroxypterocarpan; dimethylallyl-diphosphate:(6aS,11aS)-3,6a,9-trihydroxypterocarpan dimethylallyltransferase; dimethylallyl-diphosphate:(6aS,11aS)-3,6a,9-trihydroxypterocarpan dimethyltransferase; dimethylallylpyrophosphate:3,6a,9-trihydroxypterocarpan dimethylallyltransferase; dimethylallylpyrophosphate:trihydroxypterocarpan dimethylallyl transferase; trihydroxypterocarpan dimethylallyltransferase): DMAPP + (-)-Glycinol = PPi + H+ + 4-Dimethylallylglycinol
